Ortholog: nuclear receptor coactivator 1
KEGG ortholog K09101
Symbol: NCOA1, SRC1, KAT13A
EC: 2.3.1.48

Pathways
  map04900 (map04900)
  Estrogen signaling pathway (map04915)
  Thyroid hormone signaling pathway (map04919)
  Pathways in cancer (map05200)
  Breast cancer (map05224)

Functional classification
  KEGG Orthology (KO) > Brite Hierarchies > Protein families: genetic information processing > Chromosome and associated proteins
  Enzymes > 2. Transferases > 2.3  Acyltransferases > 2.3.1  Transferring groups other than aminoacyl groups > 2.3.1.48  histone acetyltransferase
  Chromosome and associated proteins > Eukaryotic type > Histone modification proteins > HATs (histone acetyltransferases)

Genes in model organisms
  Homo sapiens (human): NCOA1
  Mus musculus (house mouse): Ncoa1
  Rattus norvegicus (rat): Ncoa1
  Danio rerio (zebrafish): ncoa1

Cross-references
  GO: 0004402

References
  Kalkhoven E et al. Isoforms of steroid receptor co-activator 1 differ in their ability to potentiate transcription by the oestrogen receptor. EMBO J 17:232-43 (1998) PMID:9427757
  Liu Z et al. Steroid receptor coactivator-1 (SRC-1) enhances ligand-dependent and receptor-dependent cell-free transcription of chromatin. Proc Natl Acad Sci U S A 96:9485-90 (1999) doi:10.1073/pnas.96.17.9485
  Litterst CM et al. NCoA-1/SRC-1 is an essential coactivator of STAT5 that binds to the FDL motif in the alpha-helical region of the STAT5 transactivation domain. J Biol Chem 278:45340-51 (2003) doi:10.1074/jbc.M303644200
